Reaction: [5-(aminomethyl)furan-3-yl]methyl diphosphate (MNXM147846) + ADP (MNXM40333) = ATP (MNXM3) + [5-(aminomethyl)-3-furyl]methyl phosphate (MNXM9857)
Mass and charge balanced.

The same reaction in each source database:
- KEGG: [5-(Aminomethyl)furan-3-yl]methyl phosphate + ATP <=> [5-(Aminomethyl)furan-3-yl]methyl diphosphate + ADP
- MetaCyc: [5-(aminomethyl)furan-3-yl]methyl phosphate + ATP => [5-(aminomethyl)furan-3-yl]methyl diphosphate + ADP
- Rhea: [5-(aminomethyl)-3-furyl]methyl phosphate + ATP = [5-(aminomethyl)furan-3-yl]methyl diphosphate + ADP
- ModelSEED: ATP + H+ + 2-methylamine-furan phosphate = ADP + 5-(aminomethyl)-3-furanmethanol diphosphate

Names: [5-(aminomethyl)furan-3-yl]methyl phosphate kinase
EC numbers: 2.7.4.31 ([5-(aminomethyl)furan-3-yl]methyl phosphate kinase)
Source identifiers: KEGG R11039, MetaCyc RXN-15944, Rhea 47836, ModelSEED rxn48557
MetaNetX MNXR114342
